Organism: Marinomonas sp. (strain MWYL1)

Sub-pathway: malonyl-CoA from acetyl-CoA
Step 1 of 1: Acetyl-coenzyme A carboxylase carboxyl transferase subunit alpha, gene accA (Mmwyl1_1288), UniProt A6VUT8, EC 2.1.3.15
  N(6)-carboxybiotinyl-L-lysyl-[protein] + acetyl-CoA = N(6)-biotinyl-L-lysyl-[protein] + malonyl-CoA [RHEA:54728]
  Location: Cytoplasm
  Function: Component of the acetyl coenzyme A carboxylase (ACC) complex. First, biotin carboxylase catalyzes the carboxylation of biotin on its carrier protein (BCCP) and then the CO(2) group is transferred by the carboxyltransferase to acetyl-CoA to form malonyl-CoA.
  Evidence for the pathway: by sequence model
Step 1 of 1: Acetyl-coenzyme A carboxylase carboxyl transferase subunit beta, gene accD (Mmwyl1_2044), UniProt A6VWY7, EC 2.1.3.15
  N(6)-carboxybiotinyl-L-lysyl-[protein] + acetyl-CoA = N(6)-biotinyl-L-lysyl-[protein] + malonyl-CoA [RHEA:54728]
  Cofactors: Zn(2+)
  Location: Cytoplasm
  Evidence for the pathway: by sequence model

Pathway: malonyl-CoA biosynthesis (lipid metabolism) in Marinomonas sp. (strain MWYL1).
